TRNA-queuosine biosynthesis in Haemophilus influenzae (strain PittEE)

Class: tRNA modification

Member: S-adenosylmethionine:tRNA ribosyltransferase-isomerase, gene queA (CGSHiEE_01850), UniProt A5UAP2, EC 2.4.99.17
  7-aminomethyl-7-carbaguanosine(34) in tRNA + S-adenosyl-L-methionine = epoxyqueuosine(34) in tRNA + adenine + L-methionine + 2 H(+) [RHEA:32155]
  Location: Cytoplasm
  Evidence for the pathway: by sequence model
Member: NADPH-dependent 7-cyano-7-deazaguanine reductase, gene queF (CGSHiEE_04200), UniProt A5UBU4, EC 1.7.1.13
  7-aminomethyl-7-carbaguanine + 2 NADP(+) = 7-cyano-7-carbaguanine + 2 NADPH + 3 H(+) [RHEA:13409]
  Location: Cytoplasm
  Evidence for the pathway: by sequence model
Member: Queuine tRNA-ribosyltransferase, gene tgt (CGSHiEE_01855), UniProt A5UAP3, EC 2.4.2.29
  7-aminomethyl-7-carbaguanine + guanosine(34) in tRNA = 7-aminomethyl-7-carbaguanosine(34) in tRNA + guanine [RHEA:24104]
  Cofactors: Zn(2+)
  Evidence for the pathway: by sequence model
